Organism: Brucella abortus (strain 2308)

Member: Phosphatidylglycerol--prolipoprotein diacylglyceryl transferase, gene lgt (BAB1_1544), UniProt Q2YLY3, EC 2.5.1.145
  L-cysteinyl-[prolipoprotein] + a 1,2-diacyl-sn-glycero-3-phospho-(1'-sn-glycerol) = an S-1,2-diacyl-sn-glyceryl-L-cysteinyl-[prolipoprotein] + sn-glycerol 1-phosphate + H(+) [RHEA:56712]
  Location: Cell inner membrane; Multi-pass membrane protein
  Function: Catalyzes the transfer of the diacylglyceryl group from phosphatidylglycerol to the sulfhydryl group of the N-terminal cysteine of a prolipoprotein, the first step in the formation of mature lipoproteins.
  Evidence for the pathway: by sequence model

Pathway: lipoprotein biosynthesis (diacylglyceryl transfer) (protein modification) in Brucella abortus (strain 2308).
